Organism: Bacillus subtilis 168
Source: DBTBS 4.1

Genes
Genes Synonyms Direction Genome position Function COG ID
sdhC
- 2908129..2908737 COG2009C
sdhA citF - 2906335..2908095 COG1053C
sdhB
- 2905571..2906332 COG0479C

Operon evidence: Northern blotting (3.45 kb transcript)
Reference: Phillips MK, et al. (1987), Cutting S & Mandelstam J (1986), Melin L, et al. (1987)

Promoters

Binding factor Regulation Location Absolute position Binding seq.(cis-element) Experimental evidence
SigA Promoter -44:+18 2908810..2908871 CGCGTTTTCTTGACGCCCTTTTGAGGGAGGAGTAAAATGAAATTGTCAATAAATCTTAATAA Melin L, et al. (1989): PE

Terminator

Terminator sequence Absolute position Position from stop codon Free energy [kcal/mol] Downstream of
AAAAACCTCTTCCGCATGGGAGAGGTTTTTTTAAACAATA
     >>>>>>>>    <<<<<<<<
2905541..2905560
11..30
-13.9
sdhB

Regulated operon: sdhCAB
